Ortholog: homeobox protein cut-like
KEGG ortholog K09313
Symbol: CUTL

[Diseases]
Early infantile epileptic encephalopathy (H00606)
Global developmental delay with or without impaired intellectual development (H02778)

[Functional classification]
KEGG Orthology (KO) > Brite Hierarchies > Protein families: genetic information processing > Transcription factors
Transcription factors > Eukaryotic type > Helix-turn-helix > Homeo domain CUT

[Genes in model organisms]
Homo sapiens (human): CUX1, CUX2
Mus musculus (house mouse): Cux1, Cux2
Drosophila melanogaster (fruit fly): ct
Caenorhabditis elegans (nematode): ceh-44
Saccharomyces cerevisiae (budding yeast): COY1
Arabidopsis thaliana (thale cress): CASP
Rattus norvegicus (rat): Cux1, Cux2
Danio rerio (zebrafish): cux1b, cux2b, cux1a
Schizosaccharomyces pombe (fission yeast): coy1
Oryza sativa japonica (Japanese rice): 4333881

[References]
Malsam J et al. Golgin tethers define subpopulations of COPI vesicles. Science 307:1095-8 (2005) PMID:15718469
Jacobsen NJ et al. CUX2, a potential regulator of NCAM expression: genomic characterization and analysis as a positional candidate susceptibility gene for bipolar disorder. Am J Med Genet 105:295-300 (2001) PMID:11353453
